Reaction: (2E)-geranial (MNXM1368412) + O2 (MNXM735438) + H2O (WATER) = geranate (MNXM1370332) + H(+) (MNXM1) + H2O2 (MNXM732620)
Mass and charge balanced.
Compounds:
- (2E)-geranial (MNXM1368412; chebi:16980), C10H16O, charge 0, SMILES CC(C)=CCC/C(C)=C/C=O
- O2 (MNXM735438; chebi:15379), O2, charge 0, SMILES O=O
- H2O (WATER; mnx:WATER), H2O, charge 0, SMILES [H]O[H]
- geranate (MNXM1370332; chebi:67260), C10H15O2, charge -1, SMILES CC(C)=CCC/C(C)=C/C(=O)[O-]
- H(+) (MNXM1; mnx:PROTON), H, charge 1, SMILES [H+]
- H2O2 (MNXM732620; chebi:16240), H2O2, charge 0, SMILES [H]OO[H]

The same reaction in each source database:
- MetaCyc: geranial + dioxygen + H2O => H+ + geranate + hydrogen peroxide
- ModelSEED: H2O + O2 + Geranial = H2O2 + H+ + Geranic acid

Names: RXN-8093.c; aldehyde oxidase
EC numbers: 1.2.3.1 (aldehyde oxidase)
Source identifiers: MetaCyc RXN-8093, ModelSEED rxn24605
MetaNetX MNXR197100
